Relations of Homo sapiens MTA1 in Comparative Toxicogenomics Database, through Pathway Commons
Gene-to-gene relations here were derived automatically, often by joining two papers through a shared chemical. They need not mean that one gene acts on the other.

MTA1 changes the state of HDAC1 [PMID 19810103]; TP53 [PMID 19810103].
MTA1 controls expression of BAX [PMID 19810103]; BCL2 [PMID 19810103].
MTA1 has its expression controlled by FGF2 [PMID 37664457].
MTA1 has its state changed by ABCB1 [PMID 25728017, 28903495]; ADIPOQ [PMID 19081562, 29389661]; AKR1C3 [PMID 19010312, 20036328, 29389661]; ALAD [PMID 16341691, 19515364, 20510440, 28903495, 30025905, 30081045]; ALDH2 [PMID 28212632, 28903495]; BACH1 [PMID 28903495, 36096218]; BMP15 [PMID 22366471, 29389661]; BMP2 [PMID 23313114, 29389661]; CGA [PMID 19501113, 20378682, 22451503, 29389661]; CGB3 [PMID 8263139, 18191855, 19368227, 20130263, 22429990, 22461451 and 2 more]; CGB5 [PMID 8263139, 18191855, 19368227, 20130263, 22429990, 22461451 and 2 more]; CGB8 [PMID 8263139, 18191855, 19368227, 20130263, 22429990, 22461451 and 2 more]; COMT [PMID 15288375, 29389661]; CXCL8 [PMID 25435355, 28238931]; CYP19A1 [PMID 9435150, 16024248, 16030167, 16054388, 16569475, 21259292 and 4 more]; CYP1A1 [PMID 29389661, 31374317]; CYP2C19 [PMID 9714305, 29389661]; ESR1 [PMID 16061840, 29389661]; ESRRA [PMID 20351196, 29389661]; FGF8 [PMID 29389661]; FGF9 [PMID 22798350, 29389661]; FSHB [PMID 8263139, 17028438, 18535249, 19081562, 19501113, 22067323 and 12 more]; GCLM [PMID 25728017, 28903495]; GDF9 [PMID 22366471, 29389661]; GSTT1 [PMID 25728017, 28903495].
MTA1 has its state changed by HECTD4 [PMID 28212632, 28903495]; HSD17B1 [PMID 16054388, 18855374, 29389661]; HSD17B12 [PMID 16166196, 17280614, 17641292, 29389661]; HSD17B2 [PMID 16054388, 29389661]; HSD17B4 [PMID 16054388, 29389661]; HSD17B7 [PMID 16054388, 29389661]; HSPA1A [PMID 25435355, 31730894]; IGF1 [PMID 17656051, 19081562, 21239528, 21315524, 22798350, 23152920 and 2 more]; IGF2 [PMID 24055520, 29389661]; LHB [PMID 8263139, 19394185, 23433069, 29389661]; MT2A [PMID 22005883, 28903495]; MYL2 [PMID 28212632, 28903495]; NAMPT [PMID 23315983, 29389661]; PRL [PMID 2943108, 12650681, 29389661]; SLC11A2 [PMID 25483413, 28903495]; SLC4A7 [PMID 17687451, 28903495]; STIM1 [PMID 24953315, 28903495]; SULT1E1 [PMID 29389661]; TGFB1 [PMID 18635743, 29389661]; TNF [PMID 16030167, 29389661]; TRPC1 [PMID 24953315, 28903495]; VDR [PMID 19515364, 20692022, 23433214, 28903495].
MTA1 is affected by 17beta-estradiol [PMID 29389661, 31646340]; 2,2',4,4'-Tetrabromodiphenyl ether [PMID 31675489]; 2,4,6-tribromophenol [PMID 31675489]; 2,4-dibromophenyl 2,4,6-tribromophenyl ether [PMID 31675489]; 3,3',5,5'-tetrabromobisphenol A [PMID 31675489]; Aflatoxin B2 alpha [PMID 30157460]; Arsenic [PMID 25304211]; Arsenic Trioxide [PMID 12478894, 20458559]; FR900359 [PMID 37730182]; N-methyl-4-phenylpyridinium [PMID 24810058, 28801915]; Resveratrol [PMID 19810103]; acetylsalicylic acid [PMID 15456535]; acrolein [PMID 32699268]; aflatoxin B1 [PMID 30157460]; all-trans-retinoic acid [PMID 15498508, 33167477]; alpha-pinene [PMID 32699268]; andrographolide [PMID 28651835]; antimycin A [PMID 33512557]; arsenite(3-) [PMID 31646340]; atrazine [PMID 22378314]; azoxystrobin [PMID 33512557]; bathocuproine disulfonic acid [PMID 15477007]; benzo[a]pyrene [PMID 25435355, 27901495]; bisphenol A [PMID 29389661, 31675489, 37567409]; cadmium atom [PMID 24284285, 31646340].
MTA1 is affected by caffeine [PMID 35688186]; cobalt dichloride [PMID 19320972]; copper(II) sulfate [PMID 19549813]; coumarin [PMID 35688186]; cyproterone acetate [PMID 28751236]; dicrotophos [PMID 28302478]; fenpyroximate [PMID 33512557]; fulvestrant [PMID 31646340]; ivermectin [PMID 32959892]; lead(0) [PMID 28903495]; lipopolysaccharide [PMID 35953652]; mifepristone [PMID 17584828]; naphthoquinone [PMID 23811387]; ozone [PMID 32699268]; picoxystrobin [PMID 33512557]; progesterone [PMID 16888808]; pyrrolidine dithiocarbamate [PMID 15477007]; quercetin [PMID 21632981]; rotenone [PMID 33512557]; sevoflurane [PMID 35953652]; tamibarotene [PMID 15498508]; thimerosal [PMID 27188386]; valproic acid [PMID 17292431, 23179753, 25979313, 28001369, 29154799]; volatile organic compound [PMID 32699268]; zoledronic acid [PMID 28871336].
MTA1 is in a complex with AR; ESR1 [PMID 12527756]; HDAC1 [PMID 9804427, 12198550, 12493763, 14681455, 16428440, 21734722 and 5 more].